RBM14 (RNA binding motif protein 14)
Signalling relations curated in SPIKE. Organism: Homo sapiens.

Upstream: MYC activates (+) RBM14 by transcription regulation. MYC putative target genes [Zeller 2006, PMID 17093053]
Upstream: ATM regulates (effect not stated) RBM14 by phosphorylation [Matsuoka 2007, PMID 17525332]
Interacts with: TARBP2 (IP) [PMID 16713569]; NCOA6 (IP) [PMID 16713569]; XRCC5 (IP) [PMID 16713569]; QKI (IP) [PMID 16713569]; PARP1 (IP) [PMID 16713569]; EP300 (IP) [PMID 16713569]